Y 27632
Bos taurus, Comparative Toxicogenomics Database, MeSH C108830

Y 27632 results in decreased activity of protein:
- ROCK1, ROCK2 (PMID 10686302)
- EDN1 (PMID 15939040)

Interactions in context:
- Y 27632 inhibits the reaction [AGT protein modified form inhibits the reaction [[Ionomycin results in increased activity of NOS2 protein] which results in increased chemical synthesis of Nitric Oxide]] (PMID 21289285)
- Y 27632 inhibits the reaction [AGT protein modified form results in increased expression of ARG1 protein] (PMID 21289285)
